Organism: Saccharomyces cerevisiae S288C
Source: YHTP2008, clusters from affinity purification and mass spectrometry

Subunits:
1. STE23
2. YPL184C

Complex: High-throughput cluster 373